A lipid-related gene of Arabidopsis thaliana (LIPID MAPS Proteome Database).

EC Number: 2.1.1.-
Summary: Encodes a phosphoethanolamine N-methyltransferase that catalyses the last two methylation steps of the three sequential methylations of phosphoethanolamine (PEA) that are required for the synthesis of phosphocholine (PCho) in plants.
Catalytic Activity: S-adenosyl-L-methionine + ethanolamine phosphate = S-adenosyl-L-homocysteine + N-methylethanolamine phosphate. {ECO:0000255 PROSITE-ProRule:PRU00915}.
Disruption Phenotype: No visible phenotype under normal growth conditions. {ECO:0000269 PubMed:20650897}.
Function: Catalyzes N-methylation of phosphomonomethylethanolamine and phosphodimethylethanolamine, the two methylation steps required to convert phosphomonoethanolamine to phosphocholine. Unlike NMT1, NMT2 cannot utilize phosphoethanolamine as substrate in vitro. {ECO:0000269 PubMed:20650897}.
Pathway: Phospholipid metabolism; phosphatidylcholine biosynthesis.
Similarity: Belongs to the class I-like SAM-binding methyltransferase superfamily. PEAMT family. {ECO:0000255 PROSITE- ProRule:PRU00915}.
Subcellular Location: Cytoplasm {ECO:0000250}.
KEGG pathways: Glycerophospholipid metabolism
BioCyc pathways: phosphatidylcholine biosynthesis III; phosphatidylcholine biosynthesis IV; superpathway of phosphatidylcholine biosynthesis
GO function: phosphoethanolamine N-methyltransferase activity (IEA)
GO process: phosphatidylcholine biosynthetic process (IEA)
GO component: cytoplasm (IEA)
Domains: Methyltransferase domain; Phosphoethanolamine N-methyltransferase; S-adenosyl-L-methionine-dependent methyltransferase

Together, these records describe PMEAMT, phosphoethanolamine N-methyltransferase 2 (Arabidopsis thaliana).